MNXR164615: reaction in the MetaNetX namespace

Reaction: 4-isopropenyl-2-oxocyclohexane-1-carbonyl-CoA + H2O = 5 H(+) + 4-(isopropenyl)pimeloyl-CoA
Mass and charge balanced.
EC numbers: 3.7.1

The same reaction in each source database:
- MetaCyc RXN-20145: 2-oxo-4-Isopropenylcyclohexane-1-carboxyl-CoA + H2O => 4-(isopropenyl)pimeloyl-CoA + H+
